Biosynthesis of paenicidin B in Paenibacillus terrae

Organism: Paenibacillus terrae (NCBI taxon 159743)
Biosynthetic class: ribosomal, RiPP (RiPP type Lanthipeptide)
Locus: KF111343.1
Annotation: completeness unknown, quality questionable.

Compounds
- paenicidin B

Genes, in cluster order
- pabA (AHF21230.1): PabA. predicted role: biosynthetic, additional; domains TIGR03731
- pabF (AHF21231.1): PabF. predicted role: transport
- pabE (AHF21232.1): PabE
- pabG (AHF21233.1): PabG
- pabB (AHF21234.1): PabB. predicted role: biosynthetic; domains Lant_dehydr_N, Lanthipeptide_LanB_RRE, Lant_dehydr_C
- pabT (AHF21235.1): PabT. predicted role: transport
- pabC (AHF21236.1): PabC. predicted role: biosynthetic; domains LANC_like

References: PMID 24382692